Data on one enzyme class from the literature (BRENDA) (part 5 of 9)
Reaction: R2-beta-D-mannuronic acid-R1 = R2-OH + 4-deoxy-alpha-L-erythro-hex-4-enopyranuronosyl-R1

Rahman, M.M.; Inoue, A.; Tanaka, H.; Ojima, T. cDNA cloning of an alginate lyase from a marine gastropod Aplysia kurodai and assessment of catalytically important residues of this enzyme (2011), Biochimie, 93, 1720-1730.
Organisms: Aplysia kurodai
Substrates and products: substrate is sodium alginate originating from Macrocystis pyrifera, preparation of poly(M)-rich, poly(G)-rich, and random substrates thereof
Specific activity: 2100 µmol/min/mg (purified recombinant His-tagged AkAly30, pH 8.0, 30°C); 5796 µmol/min/mg (purified native AkAly30, pH 8.0, 30°C)
Function: evolution (the enzyme belongs to the polysaccharide-lyase-family 14, PL-14, primary structure analysis); physiological function (herbivorous marine gastropods such as abalone and sea hare ingest brown algae as a major diet and degrade the dietary alginate with alginate lyase in their digestive fluid)
Source tissue: digestive juice; hepatopancreas
Variants: K99A (site-directed mutagenesis, the mutation highly reduces the enzyme activity compared to the wild-type enzyme); N120H (site-directed mutagenesis, reverse replacement of N120 by His in recAkAly30 increases the activity at pH 10.0 from 8 U/mg to 93 U/mg. However, the activity level at pH 7.0, i.e., 774.8 U/mg, is still much higher than that at pH 10.0); R128A (site-directed mutagenesis, the mutation highly reduces the enzyme activity compared to the wild-type enzyme); S126A (site-directed mutagenesis, the mutation highly reduces the enzyme activity compared to the wild-type enzyme); Y140F (site-directed mutagenesis, the mutation highly reduces the enzyme activity compared to the wild-type enzyme); Y142F (site-directed mutagenesis, the mutation highly reduces the enzyme activity compared to the wild-type enzyme)
Subunits: x * 29722, sequence calculation, x * 30000, SDS-PAGE
Molecular weight: 29722 Da (x * 29722, sequence calculation, x * 30000, SDS-PAGE); 30000 Da (x * 29722, sequence calculation, x * 30000, SDS-PAGE)
pH optimum: 8 (assay at)
pH range: residue N120 is not directly related to the pH-dependence of AkAly30, overview
Temperature optimum: 30 °C (assay at)
Cloning: AkAly30 DNA and amino acid sequence determination and analysis, sequence comparison, phylogenetic analysis, expression in Escherichia coli strain BL21(DE3)
Purification: recombinant His-tagged AkAly30 33fold from Escherihcia coli strain BL21(DE3) by nickel affinity chromatography, native AkAly30 97.58fold by ammonium sulfate fractionation and cation exchange chromatography

Shin, J.W.; Choi, S.H.; Kim, D.E.; Kim, H.S.; Lee, J.H.; Lee, I.S.; Lee, E.Y. Heterologous expression of an alginate lyase from Streptomyces sp. ALG-5 in Escherichia coli and its use for preparation of the magnetic nanoparticle-immobilized enzymes (2011), Bioprocess Biosyst. Eng., 34, 113-119.
Organisms: Streptomyces sp., Streptomyces sp. ALG-5
Metals and ions: Ca2+ (activates) [Streptomyces sp.]; Co2+ (activates) [Streptomyces sp.]; Mg2+ (activates) [Streptomyces sp.]; Mn2+ (activates) [Streptomyces sp.]
Function: physiological function (the marine alginate lyase from Streptomyces sp. ALG-5 specifically degrades poly-G block of alginate) [Streptomyces sp.]
Variants: recombinant alginate lyase is efficiently immobilized onto two types of magnetic nanoparticles, superparamagnetic iron oxide nanoparticle, and hybrid magnetic silica nanoparticle, based on the affinity between His-tag and Ni2+ displayed on the surfaces of nanoparticles. An alginate oligosaccharide mixture consisting of dimer and trimer is synthesized by the immobilized alginate lyase. The immobilized enzymes can be re-used repeatedly more than 10 times after magnetic separation, overview [Streptomyces sp.]
Subunits: x * 27500, recombinant His-tagged enzyme, SDS-PAGE [Streptomyces sp.]
Molecular weight: 27500 Da (x * 27500, recombinant His-tagged enzyme, SDS-PAGE) [Streptomyces sp.]
pH optimum: 7-8 [Streptomyces sp.]
pH range: 3.6-11 [Streptomyces sp.]
Temperature optimum: 50 °C [Streptomyces sp.]
Temperature range: 20-80 °C [Streptomyces sp.]
Thermal stability: 40 °C (activity is stable up to 40°C for 30 min reaction, and then sharply decreases with further increase in temperature) [Streptomyces sp.]
Cloning: DNA and amino acid sequence determination and analysis, expression of His-tagged enzyme in Escherichia coli strain BL21(DE3) at 37°C and at 15°C. The recombinant alginate lyase expressed with pColdI at 15°C exhibits the highest alginate-degrading activity, method evaluation and optimization [Streptomyces sp.]
Purification: recombinant His-tagged enzyme from Escherichia coli strain BL21(DE3) by nickel affinity chromatography [Streptomyces sp.]

Li, L.; Jiang, X.; Guan, H.; Wang, P. Preparation, purification and characterization of alginate oligosaccharides degraded by alginate lyase from Pseudomonas sp. HZJ 216 (2011), Carbohydr. Res., 346, 794-800.
Organisms: Pseudomonas sp., Pseudomonas sp. HZJ 216
Substrates and products: alpha-L-mannuronyl linkage in alginate -> ? (product: products are six different di-and trisaccharides. The enzymatic hydrolysis occurs between two random guluronic acid or/and mannuronic acid residues, and produces one G residue or M residue on the reducing end and an unsaturated residue on the non-reducing end for all products) [Pseudomonas sp., Pseudomonas sp. HZJ 216]
Localisation: extracellular [Pseudomonas sp.]
Subunits: purification leads to a mixture of three monomeric alginate lyases with molecular masses of 60.25, 36, and 23 kDa [Pseudomonas sp.]
Purification: purification leads to a mixture of three monomeric alginate lyases with molecular masses of 60.25, 36, and 23 kDa [Pseudomonas sp.]

Rahman, M.M.; Inoue, A.; Tanaka, H.; Ojima, T. Isolation and characterization of two alginate lyase isozymes, AkAly28 and AkAly33, from the common sea hare Aplysia kurodai (2010), Comp. Biochem. Physiol. B, 157, 317-325.
Organisms: Aplysia kurodai
Natural substrates and products: AkAly28 hardly degrades oligosaccharides smaller than tetrasaccharide, while AkAly33 degrades oligosaccharides larger than disaccharide producing disaccharide and 2-keto-3-deoxy-gluconaldehyde, substrate specificities, production of oligosaccharides, analysis by anion-exchange chromatography, overview; preferably degrades poly(M)-rich substrate and rapidly decreases the viscosity of sodium alginate solution in the initial phase of degradation. Aly33 degrades poly(M)-rich substrate into various sizes of oligosaccharides in the reaction time up to 1 h and further degrades the thus formed oligosaccharides to disaccharide and monosaccharide such as alpha-keto acid in the reaction time 2-6 h; preferably degrades poly(M)-rich substrate producing unsaturated tri- and disaccharides and rapidly decreases the viscosity of sodium alginate solution in the initial phase of degradation; product: major reaction products are tri- and disaccharide along with various sizes of intermediary oligosaccharides
Substrates and products: alginate -> ? (highest activity toward poly(M)-rich substrate, moderate activity toward sodium alginate and weak activity toward poly(MG)-rich substrate, no activity toward poly (G)-rich substrate; product: major reaction products are tri- and disaccharide along with various sizes of intermediary oligosaccharides); preferably degrades poly(M)-rich substrate producing unsaturated tri- and disaccharides and rapidly decreases the viscosity of sodium alginate solution in the initial phase of degradation. Aly28 hardly degrades oligosaccharides smaller than tetrasaccharide
Metals and ions: NaCl (AkAly28 shows practically no activity in the absence of NaCl and the maximal activity at NaCl concentrations higher than 0.2 M, whereas AkAly33 shows about 20% of maximal activity despite the absence of NaCl and the maximal activity at around 0.1 M NaCl)
Activators (+): NaCl (about 20% of maximal activity in the absence of NaCl, maximal activity at around 0.1 M NaCl); NaCl (absolutely required, maximal activity above 0.2 M)
Specific activity: 2057 µmol/min/mg (pH 7.0, 30°C); 2057 µmol/min/mg (purified isozyme AkAly33, pH 8.0, 37°C); 5740 µmol/min/mg (pH 7.0, 30°C); 5741 µmol/min/mg (purified isozyme AkAly28, pH 8.0, 37°C)
Function: evolution (AkAly28 and AkAly33 belong to polysaccharide lyase family 14, N-terminal and internal amino-acid sequences analysis, overview)
Source tissue: digestive juice
Subunits: x * 28000, SDS-PAGE; x * 33000, SDS-PAGE; x * 33000, isozyme AkAly33, SDS-PAGE, x * 28000, isozyme AkAly28, SDS-PAGE; tryptic peptide mapping, mass spectrometric analysis, overview
Molecular weight: 28000 Da (x * 28000, SDS-PAGE); 28000 Da (x * 33000, isozyme AkAly33, SDS-PAGE, x * 28000, isozyme AkAly28, SDS-PAGE); 33000 Da (x * 33000, SDS-PAGE); 33000 Da (x * 33000, isozyme AkAly33, SDS-PAGE, x * 28000, isozyme AkAly28, SDS-PAGE)
pH optimum: 6.7
pH range: 4-11 (activity range)
Temperature optimum: 40 °C
Temperature range: 10-60 °C (activity range)
Thermal stability: 38 °C (half inactivation after 20 min); 38 °C (half-life of isozymes AkAly28 and AkAly33 is 20 min)
Purification: native isozyme AkAly28 72.6fold and isozyme isozyme AkAly33 26fold by ammonium sulfate fractionation and cation exchange chromatography

Singh, R.; Gupta, V.; Kumari, P.; Kumar, M.; Reddy, C.; Prasad, K.; Jha, B. Purification and partial characterization of an extracellular alginate lyase from Aspergillus oryzae isolated from brown seaweed (2011), J. Appl. Phycol., 23, 755-762.
Organisms: Aspergillus oryzae
Natural substrates and products: enzymatic depolymerization of sodium alginate, the enzyme shows specificity for cleaving at the beta-1,4 glycosidic bond between polyM and polyG blocks of sodium alginate
Substrates and products: alginate -> ? (specific for cleaving at the beta-1,4 glycosidic bond between polyM and polyG blocks of sodium alginate, producing homopolymeric blocks of polyM and polyG. Enzyme is inefficient in the degradation of polyM and polyG)
Metals and ions: Co2+ (activates 5% at 2 mM); Cu2+ (activates 4% at 2 mM); no or poor effects by Mn2+ and Zn2+; NaCl (2 mM, 110% of initial activity, 100 mM, 193% of initial activity); NaCl (activates 10% at 2 mM,96% at 150 mM); Zn2+ (activates 5% at 2 mM)
Inhibitors (-): Ca2+ (2 mM, 95% residual activity; 5% inhibition at 2 mM); Cd2+ (2 mM, 25% residual activity; 75% inhibition at 2 mM); EDTA (2 mM, 15% residual activity; 85% inhibition at 2 mM); EGTA (77% inhibition at 2 mM); ethylene glycol tetraacetic acid (2 mM, 23% residual activity); Fe2+ (2 mM, 30% residual activity; 70% inhibition at 2 mM); glutathione (2 mM, 23% residual activity; 77% inhibition at 2 mM); Hg2+ (2 mM, 10% residual activity; 90% inhibition at 2 mM); Ni2+ (2 mM, 65% residual activity; 35% inhibition at 2 mM); Sr2+ (2 mM, 70% residual activity; 30% inhibition at 2 mM)
KM: KM value for sodium alginate is 21.5 mg/ml
Specific activity: 67 µmol/min/mg (pH 6.5, 35°C); 67.24 µmol/min/mg (purified enzyme, pH 6.5, 35°C)
Localisation: extracellular
Subunits: x * 45000 + x * 50000; x * 45000 plus x * 50000, SDS-PAGE
Molecular weight: 45000 Da (x * 45000 + x * 50000); 45000 Da (x * 45000 plus x * 50000, SDS-PAGE); 50000 Da (x * 45000 + x * 50000); 50000 Da (x * 45000 plus x * 50000, SDS-PAGE)
pH optimum: 6.5
pH range: 2-10.5 (assay range)
Temperature optimum: 35 °C
Temperature range: 4-50 °C (assay range, 80% of maximal activity at 20°C and 45°C, activity is completely lost at 50°C); 25-40 °C (more than 80% of maximum activity)
Cloning: phylogenetic analysis
Purification: native extracellular enzyme, 140fold

Tondervik, A.; Klinkenberg, G.; Aarstad, O.; Drablos, F.; Ertesvag, H.; Ellingsen, T.; Skjak-Brak, G.; Valla, S.; Sletta, H. Isolation of mutant alginate lyases with cleavage specificity for Di-guluronic acid linkages (2010), J. Biol. Chem., 285, 35284-35292.
Organisms: Klebsiella pneumoniae, Klebsiella pneumoniae SM0524
Natural substrates and products: alginate lyases degrade the polysaccharide by cleaving the glycosidic linkages through a beta-elimination reaction. Lyase AlyA is bifunctional and shows activities toward both polyG (alpha-L-guluronic acid), activity of EC 4.2.2.11, and polyM (beta-D-mannuronic acid). AlyA is endolytic, acting on G-blocks and MG-blocks where G-M linkages are cleaved in the latter substrate. Substrate specificities of diverse enzyme mutants, overview [Klebsiella pneumoniae, Klebsiella pneumoniae SM0524]
Substrates and products: poly(beta-(1->4)-D-mannuronic acid/alpha-L-guluronic acid) -> ? (alternating structure of alpha-L-guluronic acid and beta-D-mannuronic acid. In wild-type, ratio of activity against poly(beta-D-mannuronic acid/alpha-L-guluronic acid) to poly(alpha-L-guluronic acid) is 1.2) [Klebsiella pneumoniae, Klebsiella pneumoniae SM0524]
Metals and ions: Ca2+ (activates) [Klebsiella pneumoniae]
Specific activity: 937 µmol/min/mg (substrate poly(beta-D-mannuronic acid/alpha-L-guluronic acid), 22°C, pH 7.5) [Klebsiella pneumoniae]
Function: evolution (AlyA belongs to the polysaccharide lyase family 7) [Klebsiella pneumoniae]
Localisation: extracellular (lyase AlyA is secreted by strain SM0524) [Klebsiella pneumoniae]
Variants: A78S (activity against poly(beta-D-mannuronic acid/alpha-L-guluronic acid) is 820 U/mg, against poly(alpha-L-guluronic acid) 938 U/mg. Ratio of activities 1.1) [Klebsiella pneumoniae]; A78S (random mutagenesis, mutant activities with and ratio of polyG (alpha-L-guluronic acid) to polyM (beta-D-mannuronic acid) compared to the wild-type enzyme) [Klebsiella pneumoniae]; A78S/T89I (activity against poly(beta-D-mannuronic acid/alpha-L-guluronic acid) is 228 U/mg, against poly(alpha-L-guluronic acid) 34.3 U/mg. Ratio of activities 0.2) [Klebsiella pneumoniae]; A78S/T89I (random mutagenesis, mutant activities with and ratio of polyG (alpha-L-guluronic acid) to polyM (beta-D-mannuronic acid) compared to the wild-type enzyme) [Klebsiella pneumoniae]; A78S/T89I/A217E (activity against poly(beta-D-mannuronic acid/alpha-L-guluronic acid) is 187 U/mg, against poly(alpha-L-guluronic acid) 29.8 U/mg. Ratio of activities 0.2) [Klebsiella pneumoniae]; A78S/T89I/A217E (random mutagenesis, mutant activities with and ratio of polyG (alpha-L-guluronic acid) to polyM (beta-D-mannuronic acid) compared to the wild-type enzyme) [Klebsiella pneumoniae]; G26E (activity against poly(beta-D-mannuronic acid/alpha-L-guluronic acid) is 692 U/mg, against poly(alpha-L-guluronic acid) 787 U/mg. Ratio of activities 1.1) [Klebsiella pneumoniae]; G26E (random mutagenesis, mutant activities with and ratio of polyG (alpha-L-guluronic acid) to polyM (beta-D-mannuronic acid) compared to the wild-type enzyme) [Klebsiella pneumoniae]; G26E/P39H (activity against poly(beta-D-mannuronic acid/alpha-L-guluronic acid) is 246 U/mg, against poly(alpha-L-guluronic acid) 19.5 U/mg. Ratio of activities 0.1. In the absence of Ca2+, no detectable activity against G-M linkages) [Klebsiella pneumoniae]; G26E/P39H (random mutagenesis, mutant activities with and ratio of polyG (alpha-L-guluronic acid) to polyM (beta-D-mannuronic acid) compared to the wild-type enzyme) [Klebsiella pneumoniae]; G304V (activity against poly(beta-D-mannuronic acid/alpha-L-guluronic acid) is 828 U/mg, against poly(alpha-L-guluronic acid) 878 U/mg. Ratio of activities 1.1) [Klebsiella pneumoniae]; G304V (random mutagenesis, mutant activities with and ratio of polyG (alpha-L-guluronic acid) to polyM (beta-D-mannuronic acid) compared to the wild-type enzyme) [Klebsiella pneumoniae]; I51M (activity against poly(beta-D-mannuronic acid/alpha-L-guluronic acid) is 731 U/mg, against poly(alpha-L-guluronic acid) 786 U/mg. Ratio of activities 1.1) [Klebsiella pneumoniae]; I51M (random mutagenesis, mutant activities with and ratio of polyG (alpha-L-guluronic acid) to polyM (beta-D-mannuronic acid) compared to the wild-type enzyme) [Klebsiella pneumoniae]; I51M/T89I (activity against poly(beta-D-mannuronic acid/alpha-L-guluronic acid) is 227 U/mg, against poly(alpha-L-guluronic acid) 18.8 U/mg. Ratio of activities 0.1) [Klebsiella pneumoniae]; I51M/T89I (random mutagenesis, mutant activities with and ratio of polyG (alpha-L-guluronic acid) to polyM (beta-D-mannuronic acid) compared to the wild-type enzyme) [Klebsiella pneumoniae]; I51M/T89I/G304V (activity against poly(beta-D-mannuronic acid/alpha-L-guluronic acid) is 153 U/mg, against poly(alpha-L-guluronic acid) 13.3 U/mg. Ratio of activities 0.1) [Klebsiella pneumoniae]; I51M/T89I/G304V (random mutagenesis, mutant activities with and ratio of polyG (alpha-L-guluronic acid) to polyM (beta-D-mannuronic acid) compared to the wild-type enzyme) [Klebsiella pneumoniae]; engineering of different lyases, each of which cleaves only one of the four possible linkages in alginates: G-G, G-M, M-G, and M-M. The substitutions conferring altered specificity to the mutant enzymes are located in conserved regions in the polysaccharide lyase family 7 alginate lyases. Structure-function analyses suggests that the improved G-G specificity might be caused by increased affinity for nonproductive binding of the alternating G-M structure [Klebsiella pneumoniae]; modification of the specificity of the Klebsiella pneumoniae AlyA to obtain a lyase with preference for cleaving only G-G linkages, random mutagenesis and library screening, overview [Klebsiella pneumoniae]
Variants: P39H (activity against poly(beta-D-mannuronic acid/alpha-L-guluronic acid) is 356 U/mg, against poly(alpha-L-guluronic acid) 37 U/mg. Ratio of activities 0.1) [Klebsiella pneumoniae]; P39H (random mutagenesis, mutant activities with and ratio of polyG (alpha-L-guluronic acid) to polyM (beta-D-mannuronic acid) compared to the wild-type enzyme) [Klebsiella pneumoniae]; P39T (activity against poly(beta-D-mannuronic acid/alpha-L-guluronic acid) is 216 U/mg, against poly(alpha-L-guluronic acid) 71 U/mg. Ratio of activities 0.3) [Klebsiella pneumoniae]; P39T (random mutagenesis, mutant activities with and ratio of polyG (alpha-L-guluronic acid) to polyM (beta-D-mannuronic acid) compared to the wild-type enzyme) [Klebsiella pneumoniae]; S35R (activity against poly(beta-D-mannuronic acid/alpha-L-guluronic acid) is 443 U/mg, against poly(alpha-L-guluronic acid) 448 U/mg. Ratio of activities 1.0) [Klebsiella pneumoniae]; S35R (random mutagenesis, mutant activities with and ratio of polyG (alpha-L-guluronic acid) to polyM (beta-D-mannuronic acid) compared to the wild-type enzyme) [Klebsiella pneumoniae]; S35R/P39T (activity against poly(beta-D-mannuronic acid/alpha-L-guluronic acid) is 32.6 U/mg, against poly(alpha-L-guluronic acid) 6.9 U/mg. Ratio of activities 0.2) [Klebsiella pneumoniae]; S35R/P39T (random mutagenesis, mutant activities with and ratio of polyG (alpha-L-guluronic acid) to polyM (beta-D-mannuronic acid) compared to the wild-type enzyme) [Klebsiella pneumoniae]; S35R/P39T/A224V (activity against poly(beta-D-mannuronic acid/alpha-L-guluronic acid) is 43 U/mg, against poly(alpha-L-guluronic acid) 3.4 U/mg. Ratio of activities 0.1) [Klebsiella pneumoniae]; S35R/P39T/A224V (random mutagenesis, mutant activities with and ratio of polyG (alpha-L-guluronic acid) to polyM (beta-D-mannuronic acid) compared to the wild-type enzyme) [Klebsiella pneumoniae]; S37I (activity against poly(beta-D-mannuronic acid/alpha-L-guluronic acid) is 53.8 U/mg, against poly(alpha-L-guluronic acid) 4.3 U/mg. Ratio of activities 0.1) [Klebsiella pneumoniae]; S37I (random mutagenesis, mutant activities with and ratio of polyG (alpha-L-guluronic acid) to polyM (beta-D-mannuronic acid) compared to the wild-type enzyme) [Klebsiella pneumoniae]; S86L (activity against poly(beta-D-mannuronic acid/alpha-L-guluronic acid) is 31 U/mg, against poly(alpha-L-guluronic acid) 9.1 U/mg. Ratio of activities 0.3) [Klebsiella pneumoniae]; S86L (random mutagenesis, mutant activities with and ratio of polyG (alpha-L-guluronic acid) to polyM (beta-D-mannuronic acid) compared to the wild-type enzyme) [Klebsiella pneumoniae]; T85A (activity against poly(beta-D-mannuronic acid/alpha-L-guluronic acid) 24.8 is U/mg, against poly(alpha-L-guluronic acid) 4.4 U/mg. Ratio of activities 0.32) [Klebsiella pneumoniae]; T85A (random mutagenesis, mutant activities with and ratio of polyG (alpha-L-guluronic acid) to polyM (beta-D-mannuronic acid) compared to the wild-type enzyme) [Klebsiella pneumoniae]; T89I (activity against poly(beta-D-mannuronic acid/alpha-L-guluronic acid) is 218 U/mg, against poly(alpha-L-guluronic acid) 31 U/mg. Ratio of activities 0.1) [Klebsiella pneumoniae]; T89I (random mutagenesis, mutant activities with and ratio of polyG (alpha-L-guluronic acid) to polyM (beta-D-mannuronic acid) compared to the wild-type enzyme) [Klebsiella pneumoniae]; V6I (activity against poly(beta-D-mannuronic acid/alpha-L-guluronic acid) is858 U/mg, against poly(alpha-L-guluronic acid) 851 U/mg. Ratio of activities 1.0) [Klebsiella pneumoniae]; V6I (random mutagenesis, mutant activities with and ratio of polyG (alpha-L-guluronic acid) to polyM (beta-D-mannuronic acid) compared to the wild-type enzyme) [Klebsiella pneumoniae]; V6I/T85A (activity against poly(beta-D-mannuronic acid/alpha-L-guluronic acid) is 23.6 U/mg, against poly(alpha-L-guluronic acid) 2.2 U/mg. Ratio of activities 0.1) [Klebsiella pneumoniae]; V6I/T85A (random mutagenesis, mutant activities with and ratio of polyG (alpha-L-guluronic acid) to polyM (beta-D-mannuronic acid) compared to the wild-type enzyme) [Klebsiella pneumoniae]
pH optimum: 7.5 (assay at) [Klebsiella pneumoniae]
Cloning: gene alyA, expression in Escherichia coli strain DH5alpha [Klebsiella pneumoniae]
Application: analysis (the enzyme, wild-type and mutant variants, can be used for alginate fine structure elucidation) [Klebsiella pneumoniae]

Park, H.; Kam, N.; Lee, E.; Kim, H. Cloning and characterization of a novel oligoalginate lyase from a newly isolated bacterium Sphingomonas sp. MJ-3 (2012), Mar. Biotechnol., 14, 189-202.
Organisms: Sphingomonas sp., Sphingomonas sp. MJ-3
Substrates and products: beta-D-mannuronyl linkage in alginate -> ? (product: final degradation products are alginate monosaccharides) [Sphingomonas sp., Sphingomonas sp. MJ-3]; substrate specificity of recombinant oligoalginate lyase, overview. Analysis of the final degradation products, overview [Sphingomonas sp., Sphingomonas sp. MJ-3]; poly(beta-(1->4)-D-mannuronic acid) -> ? (190% of the activity with alginate) [Sphingomonas sp., Sphingomonas sp. MJ-3]; poly(beta-(1->4)-D-mannuronic acid/alpha-(1->4)-L-guluronic acid) -> ? (alternating structure of alpha-L-guluronic acid and beta-D-mannuronic acid. 120% of the activity with alginate) [Sphingomonas sp., Sphingomonas sp. MJ-3]
Source tissue: the organism is able to grow on alginate as the sole carbon source [Sphingomonas sp.]
Subunits: x * 79600, recombinant His6-tagged enzyme, SDS-PAGE [Sphingomonas sp.]; x * 79900, including signal peptide, x * 78000, without signal peptide, calculated. x * 80000, SDS-PAGE [Sphingomonas sp.]
Molecular weight: 78000 Da (x * 79900, including signal peptide, x * 78000, without signal peptide, calculated. x * 80000, SDS-PAGE) [Sphingomonas sp.]; 79600 Da (x * 79600, recombinant His6-tagged enzyme, SDS-PAGE) [Sphingomonas sp.]; 79900 Da (x * 79900, including signal peptide, x * 78000, without signal peptide, calculated. x * 80000, SDS-PAGE) [Sphingomonas sp.]; 80000 Da (x * 79900, including signal peptide, x * 78000, without signal peptide, calculated. x * 80000, SDS-PAGE) [Sphingomonas sp.]
pH optimum: 6.5 [Sphingomonas sp.]
pH range: 5-9 (activity range) [Sphingomonas sp.]
Temperature optimum: 50 °C [Sphingomonas sp.]
Temperature range: 20-80 °C (activity range) [Sphingomonas sp.]
Cloning: DNA and amino acid sequence determination and analysis, phylogenetic analysis, expression of His-tagged enzyme in Escherichia coli strain BL21(DE3) [Sphingomonas sp.]; expression in Escherichia coli [Sphingomonas sp.]
Purification: recombinant His-tagged enzyme from Escherichia coli strain BL21(DE3) by nickel affinity chromatography [Sphingomonas sp.]; recombinant protein [Sphingomonas sp.]
Application: synthesis (the recombinant MJ-3 alginate lyase can be used as a biocatalyst for saccharification of alginate since it can efficiently degrade poly-M block, poly-G block, poly-MG block, alginate oligosaccharides, and alginate into alginate monosaccharides) [Sphingomonas sp.]

Li, J.; Dong, S.; Song, J.; Li, C.; Chen, X.; Xie, B.; Zhang, Y. Purification and characterization of a bifunctional alginate lyase from Pseudoalteromonas sp. SM0524 (2011), Mar. Drugs, 9, 109-123.
Organisms: Pseudoalteromonas sp.
Natural substrates and products: alginate is a linear hetero-polyuronic acid composed of 1,4 linked alpha-L-guluronic acid (G) and beta-D-mannuronic acid. Alginate lyase aly-SJ02 is bifunctional. Aly-SJ02 shows activities toward both polyG (alpha-L-guluronic acid), activity of EC 4.2.2.11, and polyM (beta-D-mannuronic acid). Aly-SJ02 mainly releases dimers and trimers from polyM and alginate, and trimers and tetramers from polyG
Substrates and products: alpha-L-mannuronyl linkage in alginate -> ? (product: enzyme shows activities toward both polyG, i.e.alpha-L-guluronic acid, and polyM, i.e. beta-D-mannuronic acid); poly(beta-(1->4)-D-mannuronate) -> ?
Metals and ions: Ba2+ (activates); Ba2+ (1mM, 143% of initial activity); Ca2+ (activates); Ca2+ (1mM, 136% of initial activity); Co2+ (activates); Co2+ (1mM, 123% of initial activity); K+ (activates); K+ (1mM, 117% of initial activity); Mg2+ (activates); Mg2+ (1mM, 126% of initial activity); Mn2+ (1mM, 116% of initial activity); Zn2+ has no effect on aly-SJ02 activity; Na+ (activates); Na+ (1mM, 143% of initial activity); NaCl (aly-SJ02 shows the highest activity in 0.2 M NaCl, and retains more than 75% activity in 1 M NaCl, exhibiting salt-tolerance ability); Ni2+ (activates); Ni2+ (1mM, 110% of initial activity); Sr2+ (activates); Sr2+ (1mM, 124% of initial activity)
Inhibitors (-): Cu2+ (slightly inhibiting); EDTA (1 mM, 48% of initial activity; 51.7% inhibition at 1 mM); Sn2+ (slightly inhibiting)
KM: KM-value for alpha-L-guluronosyl linkage in alginate, 1.086 mg/ml, for poly(alpha-L-guluronic acid), 2.751 mg/ml at pH 8.5, 50°C
Specific activity: 4803 µmol/min/mg (pH 8.5, 50°C); 4803 µmol/min/mg (purified enzyme, pH 8.5, 50°C)
Function: evolution (N-terminal sequence analysis suggest that aly-SJ02 may be an alginate lyase of polysaccharide lyase family 18)
Localisation: extracellular; extracellular (aly-SJ02 is secreted)
Subunits: x * 32000, SDS-PAGE
Molecular weight: 32000 Da (x * 32000, SDS-PAGE)
pH optimum: 8.5
pH range: 5-10 (assay range)
Temperature optimum: 50 °C
Temperature range: 3-65 °C (assay range)
pH stability: 4-11 (at 25 °C for 20 min, the purified enzyme retains more than 50% activity at pH 7.0-10, aly-SJ02 is most stable at pH 8.0); 8 (most stable at pH 8.0)
Thermal stability: 40 °C (half-life 41 min); 40 °C (half-life is 41 min); 50 °C (half-life 20 min); 50 °C (half-life is 20 min)
Purification: native, secreted aly-SJ02 73.4fold by ultrafiltration, anion exchange chromatography, and gel filtration
Application: synthesis (aly-SJ02 may be a good tool to produce dimers and trimers from alginate)

Lamppa, J.; Ackerman, M.; Lai, J.; Scanlon, T.; Griswold, K. Genetically engineered alginate lyase-peg conjugates exhibit enhanced catalytic function and reduced immunoreactivity (2011), PLoS ONE, 6, e17042.
Organisms: Sphingomonas sp.
Substrates and products: alginate -> ?; sodium alginate -> ? (brown seaweed alginate (BSWA) as model substrate or baterial alginate purified from the mucoid Pseudomonas aeruginosa clinical isolate FRD1)
KM: KM value of wild-type, substrate alginate, 0.08 mg/ml; Michaelis-Menten kinetics of wild-type and mutant enzymes, overview
Variants: A270C (decrease in both KM value and maximum reaction velocity); A270C (site-directed mutagenesis, codon optimization, the mutant shows reduced activity compared to the wild-type enzyme); A328C (decrease in both KM value and maximum reaction velocity); A328C (site-directed mutagenesis, codon optimization, the mutant shows reduced activity compared to the wild-type enzyme); A41C (low maximum reaction velocities); A41C (site-directed mutagenesis, codon optimization, the mutant shows reduced activity compared to the wild-type enzyme); A53C (maximum reaction velocities similar to wild-type, decrease in KM value. Application of mutant to produce lyase-PEG conjugates with enhanced catalytic function and reduced immunoreactivity); A53C (site-directed mutagenesis, codon optimization, the mutant maintains Vmax values similar to the wild-type enzyme. Subsequent PEGylation produces a 60% increase in Vmax restoring the variant's maximum reaction velocity to wild-type levels while not altering the reduced Km value. The result is an enzyme-PEG conjugate with a 2fold improved catalytic efficiency compared to wild-type); construction of rationally designed, site-specific PEGylation variants from codon optimized enzyme by orthogonal maleimide-thiol coupling chemistry, the genetically engineered alginate lyase-PEG conjugates exhibit enhanced solution phase kinetics with bacterial alginate,enhanced catalytic function and reduced immunoreactivity. In contrast to random PEGylation of the enzyme by NHS-ester mediated chemistry, controlled mono-PEGylation of A1-III alginate lyase produces a conjugate that maintains wild-type levels of activity towards a model substrate. Over 90% of adherent, mucoid, Pseudomonas aeruginosa biofilms are removed from abiotic surfaces following a one h treatment with the PEGylated variant, whereas the wild-type enzyme removes only 75% of biofilms; S32C (decrease in both KM value and maximum reaction velocity); S32C (site-directed mutagenesis, codon optimization, the mutant shows highly reduced activity compared to the wild-type enzyme)
Cloning: expression in T7 driven pET vector system; expression of C-terminally His-tagged wild-type and mutant enzymes in Escherichia coli
Purification: recombinant C-terminally His-tagged wild-type and mutant enzymes from Escherichia coli by metal affinity chromatography
Application: biotechnology (controlled mono-PEGylation of A1-III alginate lyase mutant A53C produces a conjugate with wild type levels of activity. The PEGylated mutant exhibits enhanced solution phase kinetics with bacterial alginate. In vitro binding studies with both enzyme-specific antibodies, from immunized New Zealand white rabbits, and a single chain antibody library, derived from a human volunteer show that the PEGylated enzyme is substantially less immunoreactive. More than 90% of adherent, mucoid, Pseudomonas aeruginosa biofilms are removed from abiotic surfaces following a one h treatment with the PEGylated mutant, whereas the wild type enzyme removes only 75% of biofilms in parallel studies); medicine (controlled mono-PEGylation of A1-III alginate lyase mutant A53C produces a conjugate with wild type levels of activity. The PEGylated mutant exhibits enhanced solution phase kinetics with bacterial alginate. In vitro binding studies with both enzyme-specific antibodies, from immunized New Zealand white rabbits, and a single chain antibody library, derived from a human volunteer show that the PEGylated enzyme is substantially less immunoreactive. More than 90% of adherent, mucoid, Pseudomonas aeruginosa biofilms are removed from abiotic surfaces following a one h treatment with the PEGylated mutant, whereas the wild type enzyme removes only 75% of biofilms in parallel studies); medicine (site-specific mono-PEGylation of genetically engineered A1-III alginate lyase yields an enzyme with enhanced performance relative to therapeutically relevant metrics. Over 90% of adherent, mucoid, Pseudomonas aeruginosa biofilms are removed from abiotic surfaces following a one h treatment with the PEGylated variant, whereas the wild-type enzyme removes only 75% of biofilms)

Enzyme: EC 4.2.2.3: mannuronate-specific alginate lyase.
Rahman 2011, Protein: AkAly30 (E7FLQ2)
Rahman 2011, Names used: AkAly30; alginate lyase; the enzyme belongs to the polysaccharide-lyase-family 14, PL-14
Shin 2011, Names used: alginate lyase [Streptomyces sp.]
Rahman 2010, Protein: enzyme belongs to polysaccharide lyase family 14; two alginate lyase isozymes, AkAly28 and AkAly33
Rahman 2010, Names used: alginate lyase; Aly28; Aly33; endolytic poly(M) lyase; endolytic polymannuronate lyase; AkAly28 and AkAly33 belong to polysaccharide lyase family 14; poly(M) lyase; polymannuronate lyase
Singh 2011, Protein: isolated from brown alga Dictyota dichotoma; isolated from brown seaweed
Singh 2011, Names used: alginate lyase
Tondervik 2010, Protein: gene alyA; polysaccharide lyase family 7 lyase [Klebsiella pneumoniae, Klebsiella pneumoniae SM0524]
Tondervik 2010, Names used: alginate lyase [Klebsiella pneumoniae]; AlyA [Klebsiella pneumoniae]; lyase AlyA [Klebsiella pneumoniae]
Park 2012, Protein: G1EH67 (G1EH67: isolated from fermented brown seaweed with salted and fermented anchovy, sea mustard, Undaria pinnatifida) [Sphingomonas sp., Sphingomonas sp. MJ-3]
Park 2012, Names used: MJ-3 alginate lyase [Sphingomonas sp.]; oligoalginate lyase [Sphingomonas sp.]
Li 2011c, Protein: bifunctional enzyme, actitivies against poly(beta-D-mannuronate), EC 4.2.2.3, and poly(alpha-L-guluronate), EC 4.2.2.11; from marine rotten kelp from a kelp culture field at the seashore of Yantai, China
Li 2011c, Names used: alginate lyase; Aly-SJ02; polymannuronate lyase
Lamppa 2011, Protein: aly (Q75WP3), Q9KWU1
Lamppa 2011, Names used: A1-III; alginate lyase